Organism: Homo sapiens
Source: UniProt family, family

Members (5):
SLC15A1, SLC15A2, SLC15A3, SLC15A4, SLC15A5

Category: Major facilitator superfamily, Proton-dependent oligopeptide transporter (POT/PTR) (TC 2.A.17)